# PIAS3-SMAD3-P300 complex

Organism: Homo sapiens
Source: CORUM
Purification: anti tag coimmunoprecipitation
Reference: PMID 14691252

TGF-beta treatment increases the complex formation.

Subunits (3):
- EP300 (EP300 lysine acetyltransferase): Histone acetyltransferase p300
- PIAS3 (protein inhibitor of activated STAT 3): E3 SUMO-protein ligase PIAS3
- SMAD3 (SMAD family member 3): Mothers against decapentaplegic homolog 3

Functions: DNA binding; nucleus; DNA topological change; protein acetylation; transforming growth factor beta receptor signaling pathway; positive regulation of DNA-templated transcription; chromosome organization
